Ligand: SLC50A1
Organism: Homo sapiens
Protein name: Sugar transporter SWEET1

Receptors in cell-cell communication lists:
1. CRHR2 (Corticotropin-releasing hormone receptor 2): listed by ConnectomeDB2025; PMID 11329063